PCSK9-mediated LDLR degradation pathway
PCSK9 as a therapeutic target for cardiovascular disease. Pei-Ying Zhang. Exp Ther Med. 2017 Mar;13(3):810-814. PMC5403434, Figure 1

PCSK9-mediated LDLR degradation pathway. (A) In the absence of bound PCSK9, following binding with LDL, LDLR on hepatocyte membrane surface is internalized through clathrin coated vesicles, which form endosomes in cytosol. The acidic environment of the endosome causes dissociation of LDLR and LDL particle, followed by the recycling of LDLR molecules back to the cell surface. However, the LDL particle is taken up by the lysosomes, where complex lipids are broken down to individual components and released into cytosol for further processing and use. (B) In the presence of PCSK9, which associates with LDLR and LDL through different domains, the complex of LDLR-PCSK9-LDL does not dissociate in the acidic environment of endosomes and is degraded into amino acids and individual lipid components, which are released into cytosol. Thus in the presence of PCSK9, there is no recycling of LDLR. Gain of function (GOF) mutations (e.g., D374Y) in PCSK9 increase its affinity for LDLR and augment its overall effect on the breakdown of LDLR. On the other hand, loss-of-function (LOF) mutations in PCSK9 (e.g., Y142X and C679X) and also treatment with therapeutic monoclonal antibodies against PCSK9 result in decreased circulating levels of PCSK9 and thus increased availability of LDLR on the cell surface and significantly lowered plasma LDL-C. PCSK9, pro-protein convertase subtilisin/kexin type 9; LDLR, low-density lipoprotein-receptor; LDL, low-density lipoprotein.

Automatic matches of the figure's words to Homo sapiens gene names (unchecked): CLTA, CLTC, CLTB, LDLR, PCSK9
